HDR through MMEJ (alt-NHEJ)

Organism: Homo sapiens
Source: Reactome R-HSA-5685939

Homology directed repair (HDR) through microhomology-mediated end joining (MMEJ) is an error prone process also known as alternative nonhomologous end joining (alt-NHEJ), although it does not involve proteins that participate in the classical NHEJ. Contrary to the classical NHEJ and other HDR pathways, homologous recombination repair (HRR) and single strand annealing (SSA), MMEJ does not require ATM activation. In fact, ATM activation inhibits MMEJ. Therefore, MMEJ may be triggered when the amount of DNA double strand breaks (DSBs) overwhelms DNA repair machinery of higher fidelity or when cells are deficient in components of high fidelity DNA repair.
MMEJ is initiated by a limited resection of DNA DSB ends by the MRN complex (MRE11A:RAD50:NBN) and RBBP8 (CtIP), in the absence of CDK2-mediated RBBP8 phosphorylation and related BRCA1:BARD1 recruitment (Yun and Hiom 2009). Single strand DNA (ssDNA) at resected DNA DSB ends recruits PARP1 or PARP2 homo- or heterodimers, together with DNA polymerase theta (POLQ) and FEN1 5'-flap endonuclease. In a poorly studied sequence of events, POLQ promotes the annealing of two 3'-ssDNA overhangs through microhomologous regions that are optimally 10-19 nucleotides long. Using analogy with POLB-mediated long patch base excision repair (BER), it is plausible that PARP1 (or PARP2) dimers coordinate the extension of annealed 3'-ssDNA overhangs via POLQ-mediated strand displacement synthesis with FEN1-mediated cleavage of the resulting 5'-flaps (Liang et al. 2005, Mansour et al. 2011, Sharma et al. 2015, Kent et al. 2015, Ciccaldi et al. 2015, Mateos-Gomez et al. 2015). The MRN complex subsequently recruits DNA ligase 3 (LIG3) bound to XRCC1 (LIG3:XRCC1) to ligate the remaining single strand nicks (SSBs) at MMEJ sites (Della-Maria et al. 2011).
Similar to single strand annealing (SSA), MMEJ leads to deletion of one of the microhomology regions used for annealing and the DNA sequence in between two annealed microhomology regions. MMEJ, just like classical NHEJ, can result in genomic translocations (Ghezraoui et al. 2014). In addition, since POLQ is an error-prone DNA polymerase, MMEJ introduces frequent base substitutions (Ceccaldi et al. 2015).
References, PMID: 25789972, 21816818, 25201414, 16012167, 25643323, 19357644, 25642960, 25642963, 20483915

Parent pathway: Homology Directed Repair

Steps in order:

1. MRN complex binds RBBP8
Equation: RBBP8 homotetramer + DNA DSBs:MRN => DNA DSB:MRN:RBBP8
Compartment: nucleoplasm
In G1 phase, RBBP8 (CtIP) homotetramer associates with the MRN complex (MRE11A:RAD50:NBN) at DNA double strand breaks (DSBs) but does not undergo CDK2-mediated phosphorylation and is therefore unable to recruit BRCA1 (Yun et al. 2009). The activation of ATM DNA damage checkpoint is not needed for microhomology-mediated end joining (MMEJ or alt-NHEJ) (Rahal et al. 2010). MMEJ can also be triggered at other stages of the cell cycle, besides G1, when the amount of DNA DSBs overwhelms high fidelity DNA repair machinery (Liang et al. 2005).
Where:
  RBBP8 homotetramer = complex of 4 RBBP8
  DNA DSBs:MRN = complex of DNA double-strand break ends, MRN
  MRN = complex of MRE11A, NBN, RAD50
  DNA DSB:MRN:RBBP8 = complex of RBBP8 homotetramer, DNA DSBs:MRN
References, PMID: 16012167, 19357644, 20647759
Follows, from another pathway: MRN complex binds DNA double strand breaks (in Sensing of DNA Double Strand Breaks); SIRT6 deacetylates RBBP8 (in Processing of DNA double-strand break ends)
Next: step 2

2. MRN and RBBP8 resect DNA DSBs in MMEJ
Equation: DNA DSB:MRN:RBBP8 + H2O => dNTP + Microhomologous 3'-ssDNA overhangs-DSB:MRN:RBBP8
Compartment: nucleoplasm
Catalysed by: DNA DSB:MRN:RBBP8, DNA endonuclease activity
The complex of MRN (MRE11A:RAD50:NBN) and RBBP8 (CtIP) performs a limited resection of DNA double strand breaks (DSBs) in the process of microhomology-mediated end joining (MMEJ) (Yun et al. 2009). ATM activation inhibits MMEJ-related resection of DNA DSBs by MRN, possibly through MRN phosphorylation (Rahal et al. 2010).
Where:
  dNTP = 2'-deoxyribonucleoside triphosphate
  Microhomologous 3'-ssDNA overhangs-DSB:MRN:RBBP8 = complex of Microhomologous 3'-ssDNA overhangs-DSB:MRN, RBBP8 homotetramer
  Microhomologous 3'-ssDNA overhangs-DSB:MRN = complex of MRN, microhomologous 3'-ssDNA overhangs-DSB
References, PMID: 19357644, 20647759
Next: step 3

3. PARP1 or PARP2, FEN1 and POLQ are recruited to MMEJ site
Equation: POLQ homodimer + FEN1 + PARP1,PARP2 dimers + Microhomologous 3'-ssDNA overhangs-DSB:MRN:RBBP8 => Annealed microhomologous 3'-ssDNA overhangs-DSB:MRN:RBBP8:PARP1,PARP2:FEN1:POLQ
Compartment: nucleoplasm
Flap endonuclease FEN1, DNA polymerase theta (POLQ) and PARP1 or PARP2 homo- or heterodimers are recruited to DNA double strand breaks (DSBs) resected by MRN and RBBP8 (CtIP) in the process of microhomology-mediated end joining (MMEJ). The mechanism of recruitment of FEN1, PARP1 (or PARP2) and POLQ, which are all necessary for MMEJ progression (Liang et al. 2005, Mansour et al. 2010, Sharma et al. 2015, Mateos-Gomez et al. 2015, Ceccaldi et al. 2015, Kent et al. 2015), is poorly defined. PARP1 (or PARP2) recognizes ssDNA. In the DNA polymerase beta (POLB)-dependent long patch base excision repair (BER), PARPs form ternary complexes with FEN1 and POLB (Prasad et al. 2001, Lavrik et al. 2001, Cistulli et al. 2004), and it is possible that a similar mechanism involving PARPs, FEN1 and POLQ operates in MMEJ. POLQ functions as a homodimer and facilitates annealing of two 3'-ssDNA overhangs through their microhomology regions. POLQ requires <20 nucleotide (nt) long resected overhangs (Kent et al. 2015). Microhomology regions are optimally 10-19 nt long (Sharma et al. 2015), and the annealing is facilitated if the microhomology region is GC-rich (Kent et al. 2015).
Where:
  POLQ homodimer = complex of 2 POLQ
  PARP1,PARP2 dimers = complex of 2 PARP1,PARP2
  PARP1,PARP2 = any of PARP1, PARP2
  Annealed microhomologous 3'-ssDNA overhangs-DSB:MRN:RBBP8:PARP1,PARP2:FEN1:POLQ = complex of POLQ homodimer, FEN1, Annealed microhomologous 3'-ssDNA overhangs-DSB:MRN:RBBP8, PARP1,PARP2 dimers
  Annealed microhomologous 3'-ssDNA overhangs-DSB:MRN:RBBP8 = complex of Annealed microhomologous 3'-ssDNA overhangs-DSB:MRN, RBBP8 homotetramer
  Annealed microhomologous 3'-ssDNA overhangs-DSB:MRN = complex of MRN, Annealed microhomologous 3'-ssDNA overhangs-DSB
References, PMID: 25789972, 11440997, 16012167, 25643323, 11340072, 25642960, 15135726, 25642963, 20483915
Next: step 4

4. POLQ extends annealed 3'-ssDNA overhangs in MMEJ
Equation: dNTP + Annealed microhomologous 3'-ssDNA overhangs-DSB:MRN:RBBP8:PARP1,PARP2:FEN1:POLQ => PPi + Extended microhomologous 3'-ssDNA overhangs-flap-DSB:MRN:RBBP8:PARP1,PARP2:FEN1:POLQ
Compartment: nucleoplasm
Catalysed by: Annealed microhomologous 3'-ssDNA overhangs-DSB:MRN:RBBP8:PARP1,PARP2:FEN1:POLQ, DNA-directed DNA polymerase activity (active unit: POLQ homodimer) (EC 2.7.7.7)
Negative regulators: BRCA2 | RAD52 heptamer
DNA polymerase theta (POLQ) extends annealed microhomologous 3'-ssDNA overhangs at DNA double strand breaks (DSBs), using opposing overhangs as templates. POLQ can perform strand displacement synthesis, extending the overhangs beyond ssDNA-dsDNA junction point, which leads to the formation of displaced strand flaps (Kent et al. 2015). PARP1 (or possibly PARP2) is necessary for the recruitment of POLQ to DNA DSBs. POLQ-mediated DNA synthesis during microhomology mediated end joining (MMEJ) (also known as alternative nonhomologous end joining or alt-NHEJ or theta-mediated end joining - TMEJ) counteracts homologous recombination repair (HRR) and promotes survival of cells with a compromised HR pathway (Mateos-Gomez et al. 2015). POLQ is error-prone and introduces single nucleotide substitutions during DNA synthesis. HRR-deficient epithelial ovarian cancers frequently overexpress POLQ, which correlates with an increased frequency of somatic point mutations in these tumors (Ceccaldi et al. 2015).
BRCA2 regulates DSB repair pathway choice independent of RAD51 (Han et al. 2017) by inhibiting DNA polymerase theta-mediated end-joining (TMEJ) during the S and G2 phases of the cell cycle until M phase (Llorens-Agost et al. 2021). In BRCA2-deficient cells, TMEJ is inhibited by RAD52. Loss of RAD52 in BRCA2-deficient cells, leads to inappropriate DSB repair by TMEJ and cell death providing a rationale for the synthetic lethality of BRCA2 and RAD52 deficiencies (Llorens-Agost et al. 2021).
Where:
  Extended microhomologous 3'-ssDNA overhangs-flap-DSB:MRN:RBBP8:PARP1,PARP2:FEN1:POLQ = complex of POLQ homodimer, FEN1, PARP1,PARP2 dimers, Extended microhomologous 3'-ssDNA overhangs-flap-DSB:MRN:RBBP8
  Extended microhomologous 3'-ssDNA overhangs-flap-DSB:MRN:RBBP8 = complex of RBBP8 homotetramer, Extended microhomologous 3'-ssDNA overhangs-flap-DSB:MRN
  Extended microhomologous 3'-ssDNA overhangs-flap-DSB:MRN = complex of MRN, Extended microhomologous 3'-ssDNA overhans-flap-DSB
  RAD52 heptamer = complex of 7 RAD52
References, PMID: 29133916, 25643323, 25642960, 25642963, 34616022
Next: step 5

5. PARP1,PARP2 dimers bound to MMEJ sites autoPARylate
Equation: NAD + Extended microhomologous 3'-ssDNA overhangs-flap-DSB:MRN:RBBP8:PARP1,PARP2:FEN1:POLQ => POLQ homodimer + NAM + PAR-PARP1,PAR-PARP2 dimers + Extended microhomologous 3'-ssDNA overhangs-flap-DSB:MRN:RBBP8:FEN1
Compartment: nucleoplasm
Catalysed by: Extended microhomologous 3'-ssDNA overhangs-flap-DSB:MRN:RBBP8:PARP1,PARP2:FEN1:POLQ, NAD+ poly-ADP-ribosyltransferase activity (active unit: PARP1,PARP2 dimers) (EC 2.4.2.30)
PARP inihibitors that block catalytic activity of PARP1 (or PARP2) bound to single-stranded DNA (ssDNA), including PARP1 and PARP2 autoPARylation (auto-polyADPribosylation), also inhibit microhomology-mediated end joining (MMEJ). Thus, the catalytic activity of PARP1 (or PARP2), related to autoPARylation or PARylation of other proteins at MMEJ site, is necessary for the progression of MMEJ (Mansour et al. 2010, Ceccaldi et al. 2015). By analogy with the DNA polymerase beta (POLB)-dependent long patch base excision repair (Satoh et al. 1994, Prasad et al. 2001), autoPARylated PARPs dissociate from the repair site, thereby coordinating the termination of strand displacement DNA synthesis and the cleavage of displaced strand flaps by FEN1.
Where:
  NAM = nicotinamide
  PAR-PARP1,PAR-PARP2 dimers = complex of 2 PAR-PARP1,PAR-PARP2
  PAR-PARP1,PAR-PARP2 = any of PAR-PARP1, PAR-PARP2
  PAR-PARP1: with L-glutamyl-5-poly(ADP-ribose)
  PAR-PARP2: with L-glutamyl-5-poly(ADP-ribose)
  Extended microhomologous 3'-ssDNA overhangs-flap-DSB:MRN:RBBP8:FEN1 = complex of FEN1, Extended microhomologous 3'-ssDNA overhangs-flap-DSB:MRN:RBBP8
References, PMID: 11440997, 25642963, 8003475, 20483915
Next: step 6

6. FEN1 cleaves displaced ssDNA flaps during MMEJ
Equation: Extended microhomologous 3'-ssDNA overhangs-flap-DSB:MRN:RBBP8:FEN1 + H2O => FEN1 + Extended microhomologous 3'-ssDNA overhangs-DSB:MRN:RBBP8 + 2 Flap
Compartment: nucleoplasm
Catalysed by: Extended microhomologous 3'-ssDNA overhangs-flap-DSB:MRN:RBBP8:FEN1, 5'-flap endonuclease activity (active unit: FEN1)
DNA polymerase theta (POLQ) performs strand displacement DNA synthesis during microhomology-mediated end joining (MMEJ) (Kent et al. 2015), which is expected to result in the formation of displaced 5'-ssDNA flaps. FEN1, a 5'-flap endonuclease, is a necessary participant of MMEJ (Liang et al. 2005, Sharma et al. 2015). By analogy with base excision repair (Klungland and Lindahl 1997, Liu et al. 2005), FEN1 is thought to cleave the 5'-flaps generated by POLQ-mediated DNA strand displacement synthesis during MMEJ, thus enabling the subsequent ligation step.
Where:
  Extended microhomologous 3'-ssDNA overhangs-DSB:MRN:RBBP8 = complex of Extended microhomologous 3'-ssDNA overhangs-DSB:MRN, RBBP8 homotetramer
  Extended microhomologous 3'-ssDNA overhangs-DSB:MRN = complex of MRN, Extended microhomologous 3'-ssDNA overhangs-DSB
References, PMID: 25789972, 16012167, 25643323, 15561706, 9214649
Next: step 7

7. MRN recruits LIG3:XRCC1 to MMEJ sites
Equation: Extended microhomologous 3'-ssDNA overhangs-DSB:MRN:RBBP8 + LIG3:XRCC1 => Extended microhomologous 3'-ssDNA overhangs-DSB:MRN:RBBP8:LIG3:XRCC1
Compartment: nucleoplasm
The MRN complex recruits DNA ligase 3 (LIG3) bound to XRCC1 (LIG3:XRCC1) to microhomology-mediated end joining (MMEJ) sites through direct interactions of the MRN subunits RAD50 and NBN (NBS1) with LIG3 (Della-Maria et al. 2011).
Where:
  LIG3:XRCC1 = complex of XRCC1, LIG3
  Extended microhomologous 3'-ssDNA overhangs-DSB:MRN:RBBP8:LIG3:XRCC1 = complex of Extended microhomologous 3'-ssDNA overhangs-DSB:MRN:RBBP8, LIG3:XRCC1
References, PMID: 21816818
Next: step 8

8. LIG3 ligates remaining SSBs in MMEJ
Equation: Extended microhomologous 3'-ssDNA overhangs-DSB:MRN:RBBP8:LIG3:XRCC1 => MRN + dsDNA with base substitutions and inter-MMEJ deletion + RBBP8 homotetramer + LIG3:XRCC1
Compartment: nucleoplasm
Catalysed by: Extended microhomologous 3'-ssDNA overhangs-DSB:MRN:RBBP8:LIG3:XRCC1, DNA ligase activity (active unit: LIG3) (EC 6.5.1)
The complex of DNA ligase 3 (LIG3) and XRCC1 is necessary for the completion of microhomology-mediated end joining (MMEJ), although DNA ligase 1 (LIG1) may also be involved (Sharma et al. 2015). LIG3:XRCC1 is recruited to MMEJ sites by the MRN complex and ligates single strand nicks that remain after reparative DNA synthesis by DNA polymerase theta (POLQ) at DNA double strand break (DSB) sites (Della-Maria et al. 2011). The annealing of microhomology regions between two 3'-ssDNA overhangs of resected DNA DSBs during MMEJ leads to deletion of the intervening DNA sequence and one of the microhomology regions in repaired double strand DNA (dsDNA) (Ghezraoui et al. 2014). In addition, as POLQ is error-prone, repaired DNA contains base substitutions (Ceccaldi et al. 2015). Similar to nonhomologous end joining (NHEJ), MMEJ (also known as alternative-NHEJ) can also produce translocations by joining unrelated DNA molecules (Ghezraoui et al. 2014).
References, PMID: 21816818, 25789972, 25201414

Genes (12): BRCA2, FEN1, LIG3, MRE11, NBN, PARP1, PARP2, POLQ, RAD50, RAD52, RBBP8, XRCC1